TBK1 inhibits TNF-induced RIPK1-mediated cell death by mediating (1) phosphorylation and inactivation of RIPK1 and CYLD (Human).
GO-CAM causal activity model. Organism: Homo sapiens.

Steps, upstream to downstream:
1. cytokine activity, enabled by TNF [direct assay: PMID 16284179]
   input: TNFRSF1A [PMID 16284179]
   occurs in: extracellular region [PMID 6392892]
   part of: tumor necrosis factor-mediated signaling pathway [PMID 16284179]
   directly positively regulates (+) step 2 (TNFRSF1A tumor necrosis factor receptor activity) [direct assay: PMID 16284179]

2. tumor necrosis factor receptor activity, enabled by TNFRSF1A [direct assay: PMID 41922760]
   occurs in: plasma membrane [PMID 31937565]
   part of: tumor necrosis factor-mediated signaling pathway [PMID 41922760]
   directly positively regulates (+) step 3 (TRADD signaling adaptor activity) [direct assay: PMID 41922760]

3. signaling adaptor activity, enabled by TRADD (part of tumor necrosis factor receptor superfamily complex) [direct assay: PMID 41922760]
   input: TNFRSF1A [PMID 41922760]; RIPK1 [PMID 41922760]
   occurs in: cytoplasmic side of plasma membrane [PMID 7758105]
   part of: tumor necrosis factor-mediated signaling pathway [PMID 41922760]
   directly positively regulates (+) step 6 (RIPK1 signaling adaptor activity) [direct assay: PMID 41922760]

4. protein serine/threonine kinase activity, enabled by TBK1 [direct assay: PMID 34363755]
   input: CYLD [PMID 34363755]
   occurs in: cytosol [PMID 21813773]
   part of: negative regulation of extrinsic apoptotic signaling pathway [PMID 30146158]
   directly negatively regulates (-) step 5 (CYLD cysteine-type deubiquitinase activity) [direct assay: PMID 34363755]

5. cysteine-type deubiquitinase activity, enabled by CYLD [mutant phenotype: PMID 18485876]
   input: RIPK1 [PMID 18485876]
   part of: positive regulation of extrinsic apoptotic signaling pathway via death domain receptors [PMID 18485876]
   directly positively regulates (+) step 6 (RIPK1 signaling adaptor activity) [mutant phenotype: PMID 18485876]

6. signaling adaptor activity, enabled by RIPK1 (part of tumor necrosis factor receptor superfamily complex) [direct assay: PMID 41922760]
   input: FADD [PMID 8612133]; TRADD [PMID 8612133]
   part of: positive regulation of apoptotic process [PMID 8612133]
   directly positively regulates (+) step 7 (FADD protein-macromolecule adaptor activity) [direct assay: PMID 41922760]

7. protein-macromolecule adaptor activity, enabled by FADD [direct assay: PMID 16762833]
   input: CASP8 [PMID 16762833]
   occurs in: cytoplasm [PMID 22510408]
   part of: extrinsic apoptotic signaling pathway via death domain receptors [PMID 9184224]
   directly positively regulates (+) step 15 (CASP8 cysteine-type endopeptidase activity) [direct assay: PMID 16762833]; step 10 (CASP8 cysteine-type endopeptidase activity) [direct assay: PMID 16762833]

8. protein serine/threonine kinase activity, enabled by TBK1 [direct assay: PMID 34363755]
   input: RIPK1 [PMID 34363755]
   occurs in: cytosol [PMID 21813773]
   part of: negative regulation of necroptotic process [PMID 34363755]
   directly negatively regulates (-) step 11 (RIPK1 protein serine/threonine kinase activity) [direct assay: PMID 34363755]

9. cysteine-type endopeptidase inhibitor activity, enabled by CFLAR [direct assay: PMID 21737330]
   input: CASP8 [PMID 21737330]
   part of: positive regulation of necroptotic process [PMID 21737330]
   directly negatively regulates (-) step 10 (CASP8 cysteine-type endopeptidase activity) [direct assay: PMID 21737330]

10. cysteine-type endopeptidase activity, enabled by CASP8 [direct assay: PMID 21235526]
   input: RIPK1 [PMID 21235526]
   occurs in: cytoplasm [PMID 17167422]
   part of: negative regulation of ripoptosome assembly involved in necroptotic process (part of negative regulation of necroptotic process) [PMID 9184224]
   directly negatively regulates (-) step 11 (RIPK1 protein serine/threonine kinase activity) [direct assay: PMID 21235526]

11. protein serine/threonine kinase activity, enabled by RIPK1 [direct assay: PMID 22817896]
   input: RIPK3 [PMID 22817896]
   occurs in: cytoplasm [GO_REF:0000024]
   part of: necroptotic signaling pathway [PMID 22817896]
   directly positively regulates (+) step 12 (RIPK3 protein serine/threonine kinase activity) [direct assay: PMID 22817896]

12. protein serine/threonine kinase activity, enabled by RIPK3 [direct assay: PMID 37884510]
   input: MLKL [PMID 37884510]
   occurs in: cytosol [PMID 22265413]
   part of: necroptotic signaling pathway [PMID 37884510]
   directly positively regulates (+) step 13 (MLKL wide pore channel activity) [direct assay: PMID 37884510]

13. wide pore channel activity, enabled by MLKL [direct assay: PMID 24703947]
   occurs in: plasma membrane [PMID 24703947]
   part of: execution phase of necroptosis [PMID 24703947]
   is causally upstream of, positive effect (+) step 18 (SIGLEC12 membrane destabilizing activity) [direct assay: PMID 41225007]

14. cysteine-type endopeptidase inhibitor activity, enabled by CFLAR [direct assay: PMID 21737330]
   input: CASP8 [PMID 21737330]
   part of: negative regulation of extrinsic apoptotic signaling pathway via death domain receptors [PMID 21737330]
   directly negatively regulates (-) step 15 (CASP8 cysteine-type endopeptidase activity) [direct assay: PMID 21737330]

15. cysteine-type endopeptidase activity, enabled by CASP8 [direct assay: PMID 16920334]
   input: CASP3 [PMID 33852854]
   occurs in: cytoplasm [PMID 17167422]
   part of: protein maturation (part of extrinsic apoptotic signaling pathway via death domain receptors) [PMID 33852854]
   directly positively regulates (+) step 16 (CASP3 cysteine-type endopeptidase activity) [direct assay: PMID 16920334]

16. cysteine-type endopeptidase activity, enabled by CASP3 [direct assay: PMID 33852854, PMID 35594856]
   occurs in: cytosol [PMID 17167422]
   part of: execution phase of apoptosis [PMID 33725486, PMID 8689682]

17. serine-type endopeptidase activity, enabled by TMPRSS4 [direct assay: PMID 41225007]
   input: SIGLEC12 [PMID 41225007]
   part of: protein maturation (part of positive regulation of necroptotic process) [PMID 41225007]
   directly positively regulates (+) step 18 (SIGLEC12 membrane destabilizing activity) [direct assay: PMID 41225007]

18. membrane destabilizing activity, enabled by SIGLEC12 [direct assay: PMID 41225007]
   occurs in: plasma membrane [PMID 41225007]
   part of: execution phase of necroptosis [PMID 41225007]

Gene products: CASP3, CASP8, CFLAR, CYLD, FADD, MLKL, RIPK1, RIPK3, SIGLEC12, TBK1, TMPRSS4, TNF, TNFRSF1A, TRADD